Cobalt (part 1 of 2)
Homo sapiens, Comparative Toxicogenomics Database, MeSH D003035

Cobalt results in increased expression of mRNA:
- BBC3, CDKN1A, MDM2, PMAIP1 (PMID 24068677)
- BAX, FAS, FASLG (PMID 18078969)
- EGLN1, PDK1, WTAP (PMID 32827984)
- FOS, GSTA1, MT2A (PMID 14971665)
- MMP1, TIMP1, TNF (PMID 15878362)
- CASP3, KMT2A (PMID 26378417)
- CCL2, CXCL8 (PMID 19132727)
- EPO (PMID 10699462)
- HMOX1 (PMID 22173130)
- NDRG1 (PMID 15341671)
- VEGFA (PMID 17467022)

Cobalt results in increased expression of protein:
- BNIP3, VEGFA (PMID 24824807)
- GPX1, HMOX1 (PMID 16488005)
- CDKN1A (PMID 24068677)
- HIF1A (PMID 10866824)
- NDRG1 (PMID 15341671)
- NLRP3 (PMID 32805375)
- TP53 (PMID 21598295)
- WTAP (PMID 32827984)

Cobalt results in decreased expression of protein:
- ALKBH5, FTO, METTL3, METTL4 (PMID 32827984)
- BCL2 (PMID 21598295)
- CAT (PMID 16488005)
- CCL2 (PMID 22173130)

Cobalt results in increased secretion of protein:
- CCL2, CXCL8 (PMID 19132727)
- IL18, IL1B (PMID 32805375)
- IL6, TNF (PMID 10619928)
- IFNG (PMID 17291400)

Cobalt results in decreased expression of mRNA:
- ALKBH5, FTO, METTL3, VHL (PMID 32827984)

Cobalt results in decreased secretion of protein:
- IFNG, IL4, IL6 (PMID 17291400)
- IL2 (PMID 25612073)

Cobalt results in increased activity of protein:
- ABCB1 (PMID 2900677)
- ACO1 (PMID 16386771)
- METAP2 (PMID 15516829)

Cobalt binds to protein:
- ALB (PMID 17274600)
- ESR1 (PMID 14640689)
- HDAC8 (PMID 16681389)

Cobalt results in decreased activity of protein:
- CA1, CA2 (PMID 18237030)
- CAT (PMID 21968949)

Cobalt results in increased expression of protein modified form:
- CASP1, IL1B (PMID 32805375)

Cobalt results in increased secretion of protein modified form:
- APP (PMID 12182891)

Cobalt analog results in increased activity of protein:
- CASP3 (PMID 21501578)

Cobalt results in increased stability of protein:
- HIF1A (PMID 16877034)

Cobalt results in increased activity of promoter:
- NFE2L2 (PMID 21643505)

Cobalt results in decreased stability of protein:
- SERPINE1 (PMID 21280127)

Cobalt affects the secretion of protein:
- TNF (PMID 10413987)

Interactions in context:
- [Cobalt results in increased activity of ABCB1 protein] which results in increased hydrolysis of Adenosine Triphosphate (PMID 2900677)
- [tungsten carbide co-treated with Cobalt] results in increased expression of ABCB6 mRNA (PMID 18078969)
- [tungsten carbide co-treated with Cobalt] results in increased expression of ADORA2B mRNA (PMID 18078969)
- Cobalt promotes the reaction [Isoproterenol binds to and results in increased activity of ADRB2 protein] (PMID 11752207)
- [tungsten carbide co-treated with Cobalt] results in increased expression of AK3 mRNA (PMID 18078969)
- [tungsten carbide binds to Cobalt] which results in decreased expression of AKR1C1 mRNA (PMID 20105288)
- [Naproxen binds to Cobalt] which binds to ALB protein (PMID 22178666)
- [tungsten carbide binds to Cobalt] which results in decreased expression of ALDH1A1 mRNA (PMID 20105288)
- [tungsten carbide co-treated with Cobalt] results in decreased expression of ALDH1L2 mRNA (PMID 18078969)
- [tungsten carbide co-treated with Cobalt] results in decreased expression of ALPK2 mRNA (PMID 18078969)
- [tungsten carbide binds to Cobalt] which results in increased expression of ANGPTL4 mRNA (PMID 20105288)
- [tungsten carbide co-treated with Cobalt] results in increased expression of ANGPTL4 mRNA (PMID 18078969)
- [tungsten carbide co-treated with Cobalt] results in decreased expression of APOE mRNA (PMID 18078969)
- Estradiol inhibits the reaction [Cobalt results in increased secretion of APP protein modified form] (PMID 12182891)
- [tungsten carbide co-treated with Cobalt] results in decreased expression of AQP9 mRNA (PMID 18078969)
- [tungsten carbide binds to Cobalt] which results in increased expression of ASB2 mRNA (PMID 20105288)
- [tungsten carbide co-treated with Cobalt] results in increased expression of ASCL2 mRNA (PMID 18078969)
- [tungsten carbide co-treated with Cobalt] results in increased expression of ASGR1 mRNA (PMID 18078969)
- [tungsten carbide co-treated with Cobalt] results in increased expression of ATL1 mRNA (PMID 23052192)
- [tungsten carbide binds to Cobalt] which results in decreased expression of ATP10B mRNA (PMID 20105288)
- [Cobalt binds to Schiff Bases] which results in increased expression of BAX protein (PMID 34157415)
- [tungsten carbide co-treated with Cobalt] results in increased expression of BAX mRNA (PMID 18078969)
- TP53 protein affects the reaction [Cobalt results in increased expression of BBC3 mRNA] (PMID 24068677)
- [tungsten carbide co-treated with Cobalt] results in increased expression of BBC3 mRNA (PMID 18078969)
- [Cobalt binds to Schiff Bases] which results in decreased expression of BCL2 protein (PMID 34157415)
- [tungsten carbide binds to Cobalt] which results in increased expression of BNIP3 mRNA (PMID 20105288)
- [tungsten carbide co-treated with Cobalt] results in increased expression of BNIP3 mRNA (PMID 18078969)
- [tungsten carbide co-treated with Cobalt] results in increased expression of BNIP3L mRNA (PMID 18078969)
- [tungsten carbide co-treated with Cobalt] results in increased expression of BRF2 mRNA (PMID 23052192)
- [tungsten carbide binds to Cobalt] which results in increased expression of CA9 mRNA (PMID 20105288)
- [tungsten carbide co-treated with Cobalt] results in decreased expression of CALCA mRNA (PMID 18078969)
- [tungsten carbide co-treated with Cobalt] results in increased expression of CALCB mRNA (PMID 23052192)
- [Acetylcysteine co-treated with Cobalt] results in decreased expression of CASP1 protein (PMID 32805375)
- Acetylcysteine inhibits the reaction [Cobalt results in increased expression of CASP1 protein modified form] (PMID 32805375)
- MitoTEMPO inhibits the reaction [Cobalt results in increased expression of CASP1 protein modified form] (PMID 32805375)
- NLRP3 protein promotes the reaction [Cobalt results in increased expression of CASP1 protein modified form] (PMID 32805375)
- [Asbestos, Serpentine results in increased abundance of [Magnesium co-treated with Chromium co-treated with Nickel co-treated with Cobalt]] which results in increased expression of CCL2 mRNA (PMID 38605572)
- [tungsten carbide co-treated with Cobalt] results in decreased expression of CCL2 mRNA (PMID 18078969)
- [tungsten carbide co-treated with Cobalt] results in increased expression of CCL20 mRNA (PMID 18078969)
- [Asbestos, Serpentine results in increased abundance of [Magnesium co-treated with Chromium co-treated with Nickel co-treated with Cobalt]] which results in increased expression of CD163 mRNA (PMID 38605572)
- [tungsten carbide co-treated with Cobalt] results in increased expression of CD300A mRNA (PMID 18078969)
- [tungsten carbide binds to Cobalt] which results in increased expression of CDH2 mRNA (PMID 20105288)
- TP53 protein affects the reaction [Cobalt results in increased expression of CDKN1A mRNA] (PMID 24068677)
- [tungsten carbide co-treated with Cobalt] results in decreased expression of CIDEC mRNA (PMID 18078969)
- [tungsten carbide binds to Cobalt] which results in decreased expression of CLEC3A mRNA (PMID 20105288)
- [tungsten carbide co-treated with Cobalt] results in decreased expression of CLEC4E mRNA (PMID 18078969)
- [tungsten carbide co-treated with Cobalt] results in increased expression of CSRP2 mRNA (PMID 18078969)
- [tungsten carbide binds to Cobalt] which results in increased expression of CST6 mRNA (PMID 20105288)
- [tungsten carbide co-treated with Cobalt] results in decreased expression of CTH mRNA (PMID 18078969)
- [tungsten carbide co-treated with Cobalt] results in increased expression of CTH mRNA (PMID 23052192)
- [Asbestos, Serpentine results in increased abundance of [Magnesium co-treated with Chromium co-treated with Nickel co-treated with Cobalt]] which results in increased expression of CXCL8 mRNA (PMID 38605572)
- [tungsten carbide co-treated with Cobalt] results in decreased expression of CYP1B1 mRNA (PMID 18078969)
- [tungsten carbide binds to Cobalt] which results in decreased expression of DCN mRNA (PMID 20105288)
- [tungsten carbide co-treated with Cobalt] results in decreased expression of DDAH2 mRNA (PMID 18078969)
- [tungsten carbide binds to Cobalt] which results in decreased expression of DMRT2 mRNA (PMID 20105288)
- [tungsten carbide co-treated with Cobalt] results in increased expression of DNAJB4 mRNA (PMID 23052192)
- [tungsten carbide co-treated with Cobalt] results in decreased expression of DNAJC12 mRNA (PMID 18078969)
- [tungsten carbide co-treated with Cobalt] results in increased expression of DPYSL4 mRNA (PMID 18078969)
- [tungsten carbide binds to Cobalt] which results in decreased expression of DSG4 mRNA (PMID 20105288)
- [tungsten carbide co-treated with Cobalt] results in increased expression of E2F7 mRNA (PMID 18078969)
- [tungsten carbide co-treated with Cobalt] results in increased expression of E2F8 mRNA (PMID 23052192)
- [tungsten carbide binds to Cobalt] which results in increased expression of EDN2 mRNA (PMID 20105288)
- [tungsten carbide binds to Cobalt] which results in increased expression of EGLN3 mRNA (PMID 20105288)
- [tungsten carbide co-treated with Cobalt] results in increased expression of EGLN3 mRNA (PMID 18078969)
- [tungsten carbide binds to Cobalt] which results in increased expression of ENO2 mRNA (PMID 20105288)
- bisphenol A inhibits the reaction [Cobalt results in increased expression of EPO mRNA] (PMID 15147973)
- Zinc inhibits the reaction [Cobalt binds to ESR1 protein] (PMID 14640689)
- F2 protein results in increased uptake of Cobalt (PMID 2125206)
- Nickel inhibits the reaction [F2 protein results in increased uptake of Cobalt] (PMID 2125206)
- [tungsten carbide co-treated with Cobalt] results in increased expression of FAS mRNA (PMID 18078969)
- [tungsten carbide co-treated with Cobalt] results in increased expression of FASL mRNA (PMID 18078969)
- [tungsten carbide co-treated with Cobalt] results in increased expression of FBXW10 mRNA (PMID 23052192)
- [tungsten carbide co-treated with Cobalt] results in increased expression of FDXR mRNA (PMID 18078969, 23052192)
- [tungsten carbide co-treated with Cobalt] results in decreased expression of FMOD mRNA (PMID 18078969)
- [tungsten carbide binds to Cobalt] which results in increased expression of FN1 mRNA (PMID 20105288)
- [tungsten carbide co-treated with Cobalt] results in decreased expression of G0S2 mRNA (PMID 18078969)
- [tungsten carbide binds to Cobalt] which results in decreased expression of GALK2 mRNA (PMID 20105288)
- [tungsten carbide co-treated with Cobalt] results in increased expression of GBE1 mRNA (PMID 18078969)
- [tungsten carbide co-treated with Cobalt] results in increased expression of GCLM mRNA (PMID 23052192)
- [tungsten carbide binds to Cobalt] which affects the expression of GDF15 mRNA (PMID 20105288)
- [tungsten carbide binds to Cobalt] which results in increased expression of GPI mRNA (PMID 20105288)
- [tungsten carbide co-treated with Cobalt] results in increased expression of GPT2 mRNA (PMID 23052192)
- [tungsten carbide binds to Cobalt] which results in decreased expression of GPX7 mRNA (PMID 20105288)
- [Asbestos, Serpentine results in increased abundance of [Magnesium co-treated with Chromium co-treated with Nickel co-treated with Cobalt]] which results in increased phosphorylation of H2AX protein (PMID 38605572)
- [tungsten carbide binds to Cobalt] which results in decreased expression of HERC5 mRNA (PMID 20105288)
- 3-(5'-hydroxymethyl-2'-furyl)-1-benzylindazole inhibits the reaction [Cobalt results in increased expression of HIF1A protein] (PMID 11286986)
- bisphenol A inhibits the reaction [Cobalt results in decreased ubiquitination of and results in decreased degradation of HIF1A protein] (PMID 15147973)
- Cadmium inhibits the reaction [Cobalt results in increased expression of HIF1A protein] (PMID 10866824)
- [cobaltous chloride results in increased abundance of Cobalt] which results in increased expression of and results in decreased hydroxylation of HIF1A protein (PMID 35504338)
- Cobalt results in decreased ubiquitination of and results in decreased degradation of HIF1A protein (PMID 15147973)
- Cobalt results in increased expression of and results in increased stability of HIF1A protein (PMID 23052192, 24497960)
- Cobalt results in increased stability of and results in increased expression of and results in increased activity of HIF1A protein (PMID 16386771)
- Cycloheximide promotes the reaction [Cobalt results in increased expression of HIF1A protein] (PMID 24497960)
- ferrous sulfate inhibits the reaction [Cobalt results in increased expression of HIF1A protein] (PMID 16386771)
- HIF1A protein promotes the reaction [Cobalt results in increased expression of NDRG1 mRNA] (PMID 15341671)
- HIF1A protein promotes the reaction [Cobalt results in increased expression of NDRG1 protein] (PMID 15341671)
- [tungsten carbide co-treated with Cobalt] results in increased expression of and results in increased stability of HIF1A protein (PMID 23052192)
- [tungsten carbide binds to Cobalt] which results in increased expression of HK2 mRNA (PMID 20105288)
- [tungsten carbide binds to Cobalt] which results in decreased expression of HLA-DMB mRNA (PMID 20105288)
- Cobalt promotes the reaction [[Lipopolysaccharides co-treated with IFNG protein] results in increased expression of HMOX1 mRNA] (PMID 22173130)
- [tungsten carbide co-treated with Cobalt] results in increased expression of HMOX1 mRNA (PMID 18078969, 23052192)
- [tungsten carbide co-treated with Cobalt] results in increased expression of HMOX1 protein (PMID 23052192)
- [tungsten carbide co-treated with Cobalt] results in increased expression of HSPA1A mRNA (PMID 18078969, 23052192)
- [tungsten carbide co-treated with Cobalt] results in increased expression of HSPA1L mRNA (PMID 18078969)
- [tungsten carbide co-treated with Cobalt] results in increased expression of HTRA3 mRNA (PMID 23052192)
- [Asbestos, Serpentine results in increased abundance of [Magnesium co-treated with Chromium co-treated with Nickel co-treated with Cobalt]] which results in increased expression of ICAM1 mRNA (PMID 38605572)
- NLRP3 protein promotes the reaction [Cobalt results in increased secretion of IL18 protein] (PMID 32805375)
- [Acetylcysteine co-treated with Cobalt] results in decreased expression of IL1B protein (PMID 32805375)
- Acetylcysteine inhibits the reaction [Cobalt results in increased expression of IL1B protein modified form] (PMID 32805375)
- [Asbestos, Serpentine results in increased abundance of [Magnesium co-treated with Chromium co-treated with Nickel co-treated with Cobalt]] which results in increased expression of IL1B mRNA (PMID 38605572)
- [Asbestos, Serpentine results in increased abundance of [Magnesium co-treated with Chromium co-treated with Nickel co-treated with Cobalt]] which results in increased secretion of IL1B protein (PMID 38605572)
- Cobalt promotes the reaction [Lipopolysaccharides results in increased secretion of IL1B protein] (PMID 8968517)
- MitoTEMPO inhibits the reaction [Cobalt results in increased expression of IL1B protein modified form] (PMID 32805375)
- NLRP3 protein promotes the reaction [Cobalt results in increased expression of IL1B protein modified form] (PMID 32805375)
- NLRP3 protein promotes the reaction [Cobalt results in increased secretion of IL1B protein] (PMID 32805375)
- [tungsten carbide co-treated with Cobalt] results in decreased expression of IL1B mRNA (PMID 18078969)
- [tungsten carbide co-treated with Cobalt] results in increased expression of IL2 mRNA (PMID 18078969)
- [Asbestos, Serpentine results in increased abundance of [Magnesium co-treated with Chromium co-treated with Nickel co-treated with Cobalt]] which results in increased expression of IL6 mRNA (PMID 38605572)
- [tungsten carbide co-treated with Cobalt] results in decreased expression of IL6 mRNA (PMID 18078969)
- [tungsten carbide co-treated with Cobalt] results in decreased expression of INHBA mRNA (PMID 18078969)
- [tungsten carbide binds to Cobalt] which results in decreased expression of IQGAP2 mRNA (PMID 20105288)
- [tungsten carbide binds to Cobalt] which results in decreased expression of ISX mRNA (PMID 20105288)
- [tungsten carbide co-treated with Cobalt] results in decreased expression of ITGB8 mRNA (PMID 18078969)
- [tungsten carbide binds to Cobalt] which results in decreased expression of KRT1 mRNA (PMID 20105288)
- [tungsten carbide binds to Cobalt] which results in decreased expression of LAMP3 mRNA (PMID 20105288)
- [tungsten carbide binds to Cobalt] which results in increased expression of LOXL2 mRNA (PMID 20105288)
- [tungsten carbide co-treated with Cobalt] results in decreased expression of LRATD2 mRNA (PMID 18078969)
- [tungsten carbide co-treated with Cobalt] results in decreased expression of LYZ mRNA (PMID 18078969)
- [tungsten carbide binds to Cobalt] which results in decreased expression of MAGI2 mRNA (PMID 20105288)
- [tungsten carbide binds to Cobalt] which results in decreased expression of MAL mRNA (PMID 20105288)
- TP53 protein affects the reaction [Cobalt results in increased expression of MDM2 mRNA] (PMID 24068677)
- [tungsten carbide co-treated with Cobalt] results in decreased expression of MET mRNA (PMID 18078969)
- METAP2 protein binds to Cobalt (PMID 14534293)
- [tungsten carbide co-treated with Cobalt] results in increased expression of MIF mRNA (PMID 18078969)
- Genistein inhibits the reaction [Cobalt results in increased expression of MMP1 mRNA] (PMID 15878362)
- herbimycin inhibits the reaction [Cobalt results in increased expression of MMP1 mRNA] (PMID 15878362)
- [tungsten carbide binds to Cobalt] which results in decreased expression of MMP1 mRNA (PMID 20105288)
- [tungsten carbide co-treated with Cobalt] results in decreased expression of MMP9 mRNA (PMID 18078969)
- [tungsten carbide co-treated with Cobalt] results in increased expression of MT3 mRNA (PMID 18078969)
- [tungsten carbide co-treated with Cobalt] results in increased expression of NAP1L2 mRNA (PMID 23052192)
- [tungsten carbide co-treated with Cobalt] results in increased expression of NLRP3 mRNA (PMID 18078969)
